Organism: Bordetella bronchiseptica RB50
Source: RegPrecise 3
Regulator type: Transcription factor
Size: 2 genes in 1 operons
Method: comparative genomics reconstruction; positions are relative to the first gene's start codon

Regulated operons:
- PF03594-glyA. Site: AAGTGGTCTG-(13)-ATGTGGCATG-(6)-CCTGCCACAT at -114 (score 9.5). Genes: PF03594 (BB0709): Putative pyridoxine transport protein; glyA (BB0708): Serine hydroxymethyltransferase (EC 2.1.2.1).

Regulon: PdxR regulon
Biological process: Pyridoxine/pyridoxal homeostasis
Regulator family: GntR/MocR
Regulator locus tag: BB0707
Regulog: PdxR - Alcaligenaceae
